Category: basolateral cell membrane
Organism: Homo sapiens
Source: Ramilowski_location, locational category of intercellular communication
Parent category: plasma membrane

Members (40):
- AJAP1, AQP2, AQP3, BEST1, CD300LG, CHRM3, CXADR, ENPP1, FRMPD2, IL6R, LIN7A, LIN7B, LIN7C, MAP4K2, MAP7, MEGF10, MEGF11, MUC20, NOD1, OTOF, PALM, PROM2, RHBG, SLC12A6, SLC22A1, SLC22A7, SLC22A8, SLC29A1, SLC29A2, SLC39A5, SLC4A4, SLC4A7, SLC7A6, SLC7A7, SLC7A8, SLC9A4, SLCO1B1, SLCO1B3, SLCO4C1, UMOD